Selenocysteinyl-tRNA(Sec) biosynthesis in Clavibacter sepedonicus (Clavibacter michiganensis subsp. sepedonicus)

Class: Aminoacyl-tRNA biosynthesis

Sub-pathway: L-seryl-tRNA(Sec) from L-serine and tRNA(Sec)
Step 1 of 1: Serine--tRNA ligase, gene serS (CMS0429), UniProt B0RCF1, EC 6.1.1.11
  tRNA(Ser) + L-serine + ATP = L-seryl-tRNA(Ser) + AMP + diphosphate + H(+) [RHEA:12292]
  tRNA(Sec) + L-serine + ATP = L-seryl-tRNA(Sec) + AMP + diphosphate + H(+) [RHEA:42580]
  Location: Cytoplasm
  Function: Catalyzes the attachment of serine to tRNA(Ser). Is also able to aminoacylate tRNA(Sec) with serine, to form the misacylated tRNA L-seryl-tRNA(Sec), which will be further converted into selenocysteinyl-tRNA(Sec).
  Evidence for the pathway: by sequence model
